Consequences of PARP1 activation critical for damaged cell survival
NAD+ consumption by PARP1 in response to DNA damage triggers metabolic shift critical for damaged cell survival. Michael M. Murata, et al. Mol Biol Cell. 2019 Sep 15;30(20):2584-2597. PMC6740200, F8

Consequences of PARP1 activation critical for damaged cell survival. DNA damage complexity/dose-dependent PARP1 activation results in PARylation of target proteins and the decrease of NAD+ and ATP. PARylation at DNA damage sites dictates the recruitment of chromatin modifiers and DNA repair pathway choice and facilitates DNA repair. While PARylation also suppresses glycolysis through inhibition of HK, our results indicate that NAD+ consumption by PARylation also inhibits glycolysis. As a result, NAD+ consumption by PARP1 triggers an overall shift of metabolic reliance to oxphos. This contributes to the decrease of NADH. Importantly, in response to DNA damage and PARP1 activation, the oxphos pathway becomes critical for replenishment of ATP. Taken together, damage-induced PARP1 activation results in modulation of DNA repair and metabolic switch that together promote damaged cell survival.
